Novel Insights in the Regulatory Mechanisms of Ferroptosis in Hepatocellular Carcinoma
Novel Insights in the Regulatory Mechanisms of Ferroptosis in Hepatocellular Carcinoma. Shiwen Ma, et al. Front Cell Dev Biol. 2022;10:873029. PMC9160826, F1

The occurrence and regulation mechanism of ferroptosis in cells. The figure highlights the five currently known mechanisms involved in ferroptosis: lipid reactive oxygen metabolism pathway, cystine glutamate transport receptor (System Xc-) metabolic pathway, iron metabolism pathway, and VDAC receptor pathway.

Candidate Homo sapiens genes, from OCR of the figure and alias matching: GPX4, ASCL4, LPCAT3, LOX, NCOA4, HMOX1
